TRNA-queuosine biosynthesis in Colwellia psychrerythraea (strain 34H / ATCC BAA-681) (Vibrio psychroerythus)

Class: tRNA modification

Member: S-adenosylmethionine:tRNA ribosyltransferase-isomerase, gene queA (CPS_1119), UniProt Q487A3, EC 2.4.99.17
  7-aminomethyl-7-carbaguanosine(34) in tRNA + S-adenosyl-L-methionine = epoxyqueuosine(34) in tRNA + adenine + L-methionine + 2 H(+) [RHEA:32155]
  Location: Cytoplasm
  Function: Transfers and isomerizes the ribose moiety from AdoMet to the 7-aminomethyl group of 7-deazaguanine (preQ1-tRNA) to give epoxyqueuosine (oQ-tRNA).
  Evidence for the pathway: by sequence model
Member: NADPH-dependent 7-cyano-7-deazaguanine reductase, gene queF (CPS_3533), UniProt Q47YB3, EC 1.7.1.13
  7-aminomethyl-7-carbaguanine + 2 NADP(+) = 7-cyano-7-carbaguanine + 2 NADPH + 3 H(+) [RHEA:13409]
  Location: Cytoplasm
  Evidence for the pathway: by sequence model
